STAT1
Organism: Homo sapiens

Complexes listed under this subunit:
STAT1, IRF9 [KEGG-MEDICUS]
STAT1, STAT2 [KEGG-MEDICUS, hu.MAP3]
DTX3L-PARP9-STAT1 complex: STAT1, PARP9, DTX3L [CORUM; PMID 26479788]
STAT1/STAT4 complex: STAT1, STAT4 [ComplexPortal; PMID 14755292, 24058793]
ISGF3 complex: STAT1, STAT2, IRF9 [CORUM, Compleat, ComplexPortal, KEGG-MEDICUS, SIGNOR; PMID 8943351, 14755292]
STAT1 homodimer: STAT1 x2 [ComplexPortal, PDB; PMID 24058793, 24413774, 15864272, 14755292, 18591661, 9630226; PDB:8yyu, PDB:1bf5, PDB:1yvl]